Pathway: hydrogen sulfide biosynthesis
Organism: Mesorhizobium japonicum (strain LMG 29417 / CECT 9101 / MAFF 303099) (Mesorhizobium loti (strain MAFF 303099))

Class: Sulfur metabolism

Sub-pathway: sulfite from sulfate
Member: Adenosine 5'-phosphosulfate reductase, gene cysH (mll3228), UniProt Q98GP9, EC 1.8.4.10
  [thioredoxin]-disulfide + sulfite + AMP + 2 H(+) = adenosine 5'-phosphosulfate + [thioredoxin]-dithiol [RHEA:21976]
  Cofactors: [4Fe-4S] cluster
  Location: Cytoplasm
  Function: Catalyzes the formation of sulfite from adenosine 5'-phosphosulfate (APS) using thioredoxin as an electron donor.
  Evidence for the pathway: by sequence model
Step 1 of 3: Sulfate adenylyltransferase subunit 2, gene cysD (mlr7575), UniProt Q985Q5, EC 2.7.7.4
  sulfate + ATP + H(+) = adenosine 5'-phosphosulfate + diphosphate [RHEA:18133]
  Evidence for the pathway: by sequence model
